Tretinoin
Xenopus laevis, Comparative Toxicogenomics Database, MeSH D014212

Tretinoin results in increased expression of mRNA:
- LHX1, PAX8 (PMID 16979153)
- RXRA, RXRG (PMID 1312717)

Tretinoin results in decreased expression of mRNA:
- MMP16 (PMID 16609697)
- NKX2-5 (PMID 16423341)

Tretinoin results in increased secretion of protein:
- ACHE (PMID 16188934)

Tretinoin affects the expression of mRNA:
- GATA4 (PMID 16423341)

Tretinoin results in increased activity of protein:
- RXRA (PMID 15178767)

Interactions in context:
- CYP26A1 protein results in increased metabolism of Tretinoin (PMID 16979153)
- Tretinoin binds to and results in increased activity of RARA protein (PMID 16839186)
- Tretinoin binds to and results in increased activity of RARB protein (PMID 16839186)
- Tretinoin binds to and results in increased activity of RARG protein (PMID 16839186)
